Possible Drosophila melanogaster genes, matched automatically to the figure's text: fog, smog, T48, cta, gb, gy, rho, Rok

Caption: In Drosophila the secreted protein Fog activates the two G protein coupled receptors (GPCRs) Mist (Mesoderm-invagination signal transducer, also known as Mthl1 (Methuselah-like1)) () and Smog (; ). The active receptors act through a heterotrimeric G protein composed of Gα12/13, Gβ13F, and Gγ1 () by converting the Gα12/13 subunit, known as Concertina (Cta) from its GDP bound inactive to its GTP bound active form. The complex then dissociates into free Gα12/13 and a Gβ13F/Gγ1 dimer, which regulate their respective intracellular effectors. In particular, active Gα12/13 recruits RhoGEF2 to the apical plasma membrane where it acts as a guanine nucleotide exchanges factor for Rho1. Rho1-GTP then activates Rok (Rho kinase). Rok phosphorylates the regulatory light chain of non-muscle myosin II promoting apical myosin contractility. RhoGEF2 can also be recruited to the apical membrane through the transmembrane protein T48 which interacts with RhoGEF2 via its PDZ-binding domain ().
Paper: Fog signaling has diverse roles in epithelial morphogenesis in insects. Matthew Alan Benton, et al. eLife. 2019;8:e47346. PMC6794076, F1
Pathway figure: Fog and T48 pathway in Drosophila
